Organism: Homo sapiens
Source: OmniPath curated transcription factor targets

Targets, with the resources that list them (1):
- MYOG (myogenin): SIGNOR; PMID 20473270

Transcription factor: ZNHIT1 (zinc finger HIT-type containing 1)
